Proglumide (JP19/USAN/INN)
KEGG drug D01818
Also called: Nulsa (TN)

Properties
  Formula: C18H26N2O4
  Exact mass: 334.1893
  Mol weight: 334.41

Efficacy
  Anti-ulcerative, Gastrin (cholecystokinin B) receptor antagonist

Targets
  CCKBR

Pathways of the targets
  Gastric acid secretion (hsa04971)

Class
  Gastrointestinal agent
  DG01975  Agents for peptic ulcer

Classification
  Anatomical Therapeutic Chemical (ATC) classification > A ALIMENTARY TRACT AND METABOLISM > A02 DRUGS FOR ACID RELATED DISORDERS > A02B DRUGS FOR PEPTIC ULCER AND GASTRO-OESOPHAGEAL REFLUX DISEASE (GORD) > A02BX Other drugs for peptic ulcer and gastro-oesophageal reflux disease (GORD) > A02BX06 Proglumide
  Drug groups > Gastrointestinal agent > DG01975  Agents for peptic ulcer
  Target-based classification of drugs > G Protein-coupled receptors > Rhodopsin family > Cholecystokinin > CCKBR
  Drugs listed in the Japanese Pharmacopoeia > Chemicals

Comment
  ATC code: A02BX06

Cross-references
  CAS: 6620-60-6
  PubChem: 7848880
  ChEBI: 32058
  LigandBox: D01818
  J-GLOBAL: J237.406D
